Equation: an alditol + O2 = an aldose + H2O2
Left side:
- an alditol: POLYMER:9555; formula C2H6O2(CH2O)n, charge (0)(0)n; polymer of CHEBI:17522
- O2 [dioxygen]: CHEBI:15379; formula O2, charge 0; SMILES O=O
Right side:
- an aldose: POLYMER:9554; formula C2H4O2(CH2O)n, charge (0)(0)n; polymer of CHEBI:15693
- H2O2 [hydrogen peroxide]: CHEBI:16240; formula H2O2, charge 0; SMILES OO
Status: approved, chemically balanced.

Enzymes curated in Swiss-Prot (2 proteins, 2 organisms):
- Streptomyces coelicolor (strain ATCC BAA-471 / A3(2) / M145): xyoA (Q9ZBU1; experimental; PMID:17517896)
- Streptomyces sp. (strain IKD472 / FERM P-14339): xyoA (Q9KX73; experimental; PMID:16232758)

Literature: PMID:18154360, PMID:16232758, PMID:17517896

Enzyme classification: EC 1.1.3.41, alditol oxidase
Gene Ontology function: GO:0050582 xylitol oxidase activity
Cross-references: MetaCyc RXN-9926; KEGG R07152
Rhea entry RHEA:25908.
